Reaction: NADH + H+ + 2-Oxobutyrate <-> NAD+ + D-2-Hydroxybutyrate (SABIO-RK)
MetaNetX Reaction: MNXR172519

Halobacterium mediterranei: D-2-hydroxyacid dehydrogenase (NAD+) (EC 1.1.1.345), ddh (Q2VEQ7). Source: A new D-2-hydroxyacid dehydrogenase with dual coenzyme-specificity from Haloferax mediterranei, sequence analysis and heterologous overexpression (PMID 17049749).
  H+ + NADH + 2-Oxobutyrate => NAD+ + D-2-Hydroxybutyrate; rate law Michaelis-Menten; recombinant; pH 8.5, 40 °C; Vmax/Km(2-Oxobutyrate) 0.3333 ± 0.01667 s^-1 g^-1, Km(2-Oxobutyrate) 0.106 ± 0.038 M, concentration(NADH) 0.0003 M, concentration(2-Oxobutyrate) 0.001 to 0.03 M, Vmax 3.5e-05 ± 1e-05 katal g^-1
  2-Oxobutyrate + NADH + H+ => D-2-Hydroxybutyrate + NAD+; rate law Michaelis-Menten; recombinant; pH 8.5, 40 °C; Km(NADH) 0.0005 ± 0.0002 M, Vmax 1.5e-05 ± 5e-06 katal g^-1, Vmax/Km(NADH) 30 ± 5 s^-1 g^-1, concentration(2-Oxobutyrate) 0.025 M, concentration(NADH) 2e-05 to 0.0003 M